# Ubiquitin E3 ligase (UBADC1, RNF123)

Organism: Homo sapiens

## Subunits
E3 ubiquitin-protein ligase RNF123 (RNF123, UniProt Q5XPI4), EC 6.3.2.-. Catalytic subunit of the KPC complex that acts as E3 ubiquitin-protein ligase. Required for poly-ubiquitination and proteasome-mediated degradation of CDKN1B during G1 phase of the cell cycle.
Ubiquitin-associated domain-containing protein 1 (UBAC1, UniProt Q9BSL1). Non-catalytic subunit of the KPC complex that acts as E3 ubiquitin-protein ligase. Required for poly-ubiquitination and proteasome-mediated degradation of CDKN1B during G1 phase of the cell cycle.